A biochemical reaction

Equation
Bilirubin beta-diglucuronide + 2 H2O + 3 Reduced acceptor <=> D-Urobilinogen + 2 D-Glucuronate + 3 Acceptor

Compounds
- H2O (C00001, H2O)
- Acceptor (C00028)
- Reduced acceptor (C00030)
- D-Glucuronate (C00191, C6H10O7)
- Bilirubin beta-diglucuronide (C05787, C45H52N4O18)
- D-Urobilinogen (C05791, C33H42N4O6)

Substrate-product pairs
- D-Glucuronate / Bilirubin beta-diglucuronide (RC00055)
- Bilirubin beta-diglucuronide / D-Urobilinogen (RC01251)

Pathways
- Porphyrin metabolism (map00860)
- Metabolic pathways (map01100)
- Biosynthesis of secondary metabolites (map01110)

The reaction described above: bilirubin beta-diglucuronide glucuronosohydrolase
KEGG reaction R04979

Enzymes
- beta-glucuronidase (EC 3.2.1.31)
- (EC 1.-.-.-)

Orthologs
- beta-glucuronidase (uidA, GUSB, K01195): human GUSB; E. coli uidA

Comment
- multi-step reaction
